T-box(Tyr) regulon
Macrococcus caseolyticus JCSC5402, RegPrecise 3

Biological process: Amino acid metabolism
Effector: Tyr-tRNA
Regulator family: RF00230
Regulog: T-box(Tyr) - Staphylococcaceae
Regulator type: RNA regulatory element
Size: 1 genes in 1 operons
Method: comparative genomics reconstruction; positions are relative to the first gene's start codon

Regulated operons:
Operon tyrS
  Element: AAGACTTTTCGGGAC... at -228 (score 61.1)
  tyrS (MCCL_1406): Tyrosyl-tRNA synthetase (EC 6.1.1.1)
